Pathway figure: Major amino acid metabolic pathway involves AAD
Paper: Targeting metabolism in aortic aneurysm and dissection: from basic research to clinical applications. Qi Wang, et al. Int J Biol Sci. 2023;19(12). PMC10411465, F3
Possible Homo sapiens genes, matched automatically to the figure's text: HLA-DRB1, SIRT1, ARG2, MMP2, MMP9, CD4, PRMT1, ME3

Caption: The major amino acid metabolic pathway involves AAD. A.Homocysteine metabolism, B. Arginine metabolism, and C. Tryptophan metabolism. Hcy exacerbates vascular inflammation by inducing immune cells such as B cells and T cells, thereby increasing the incidence of AAD. Abbreviations: ATP, adenosine triphosphate; MAT, methionine adenosyltransferase; SAM, s-adenosylmethionine; SAH, S adenosyl L homocysteine; MS, methionine synthetase; SAHH, S adeno sylhom ocysteine hydrolase; Tfh, follicular helper T cells; Th17, T helper cell 17; NADPH, nicotinamide adenine dinucleotide phosphate; β2GP1, β2-Glycoprotein 1; MMP2, matrix metalloproteinase 2; MMP9, matrix metalloproteinase 9; MCP-1, monocyte chemoattractant protein 1; IL-6, interleukin-6; Arg, arginase; Cys, cysteine; Ang 2, angiopoietin 1; iNOS, inducible nitric oxide synthase; Sirt1, Sirtuin1; ARG1, arginase 1; ARG2, arginase 2; NO, nitric oxide; ADMA, asymmetric dimethylarginine; eNOS, endothelial nitric oxide synthase; EC, endothelial cell; NOX, NAD(P)H oxidase; 3-HK, 3-hydroxykynurenine; Kyn, kynurenine; QA, quinolinic acid; 3-HAA, 3-hydroxyaminobranoic acid; TDO, tryptophan-2,3-dioxygenase; IDO, indoleamine 2, 3-dioxygenase
